Relations of Homo sapiens DACT1 in PhosphoSitePlus, through Pathway Commons

DACT1 has its phosphorylation controlled by PRKACA [PMID 21262972].